Reactions and enzymes of one metabolic pathway
- urea carboxylase (EC 6.3.4.6) [Saccharomyces cerevisiae S288C DUR1,2]: ATP + urea + CO2 + H2O = H+ + ADP + phosphate + urea-1-carboxylate
   note: natural substrates
   ids: MetaCyc UREA-CARBOXYLASE-RXN; BRENDA BS372479
- no enzyme assigned: urea-1-carboxylate + H2O = carbamate + H+
   note: natural substrates
   ids: MetaCyc RXN-20065
- cyanase (EC 4.2.1.104) [Escherichia coli K-12 cynS; Arabidopsis thaliana CYN]; ureidoacrylate amidohydrolase (EC 3.5.1.110) [Escherichia coli K-12 rutB];  (EC SPONTANEOUS): carbamate + H+ = NH3 + CO2
   note: spontaneous   the second step of two-step reaction (see R12625, R09980+R07316 / R12623, R12624+R07316 / R10079, R03546+R07316); natural substrates
   ids: KEGG R07316; MetaCyc RXN0-5222; BRENDA BR48802
Gene names in square brackets are Swiss-Prot proteins with that EC number.

Pathway: urea degradation I (MetaCyc pathway; reactions matched in BKMS-react)